Pathway: gluconeogenesis
Organism: Onion yellows phytoplasma (strain OY-M)

Class: Carbohydrate biosynthesis

Member: Glucose-6-phosphate isomerase, gene pgi (PAM_283), UniProt Q6YQU0, EC 5.3.1.9
  alpha-D-glucose 6-phosphate = beta-D-fructose 6-phosphate [RHEA:11816]
  Location: Cytoplasm
  Evidence for the pathway: by sequence model
Member: Triosephosphate isomerase, gene tpiA (PAM_170), UniProt Q6YR48, EC 5.3.1.1
  D-glyceraldehyde 3-phosphate = dihydroxyacetone phosphate [RHEA:18585]
  Location: Cytoplasm
  Function: Involved in the gluconeogenesis. Catalyzes stereospecifically the conversion of dihydroxyacetone phosphate (DHAP) to D-glyceraldehyde-3-phosphate (G3P).
  Evidence for the pathway: by sequence model
